# FMN regulon

Organism: Eubacterium eligens ATCC 27750
Source: RegPrecise 3
Regulator type: RNA regulatory element
Size: 4 genes in 1 operons
Method: comparative genomics reconstruction; positions are relative to the first gene's start codon

Regulated operons:
- ribD-ribE-ribBA-ribH. Element: TATGGAACTTCAGGG... at -847 (score 109.3). Genes: ribD (EUBELI_20114): Diaminohydroxyphosphoribosylaminopyrimidine deaminase (EC 3.5.4.26) / 5-amino-6-(5-phosphoribosylamino)uracil reductase (EC 1.1.1.193); ribE (EUBELI_20113): Riboflavin synthase alpha chain (EC 2.5.1.9); ribBA (EUBELI_20112): 3,4-dihydroxy-2-butanone 4-phosphate synthase / GTP cyclohydrolase II (EC 3.5.4.25); ribH (EUBELI_20111): 6,7-dimethyl-8-ribityllumazine synthase (EC 2.5.1.9).

Biological process: Riboflavin biosynthesis
Effector: Flavin mononucleotide
Regulator family: RF00050
Regulog: FMN - Clostridia-3
